Organism: Halorhodospira halophila (strain DSM 244 / SL1) (Ectothiorhodospira halophila (strain DSM 244 / SL1))

Sub-pathway: pyridoxal 5'-phosphate from pyridoxamine 5'-phosphate
Step 1 of 1: Pyridoxine/pyridoxamine 5'-phosphate oxidase, gene pdxH (Hhal_1782), UniProt A1WXY4, EC 1.4.3.5
  pyridoxamine 5'-phosphate + O2 + H2O = pyridoxal 5'-phosphate + H2O2 + NH4(+) [RHEA:15817]
  pyridoxine 5'-phosphate + O2 = pyridoxal 5'-phosphate + H2O2 [RHEA:15149]
  Cofactors: FMN
  Function: Catalyzes the oxidation of either pyridoxine 5'-phosphate (PNP) or pyridoxamine 5'-phosphate (PMP) into pyridoxal 5'-phosphate (PLP).
  Evidence for the pathway: by sequence model

Sub-pathway: pyridoxal 5'-phosphate from pyridoxine 5'-phosphate
Step 1 of 1: Pyridoxine/pyridoxamine 5'-phosphate oxidase, gene pdxH (Hhal_1782), UniProt A1WXY4, EC 1.4.3.5
  pyridoxamine 5'-phosphate + O2 + H2O = pyridoxal 5'-phosphate + H2O2 + NH4(+) [RHEA:15817]
  pyridoxine 5'-phosphate + O2 = pyridoxal 5'-phosphate + H2O2 [RHEA:15149]
  Cofactors: FMN
  Evidence for the pathway: by sequence model

Pathway: pyridoxal 5'-phosphate salvage (cofactor metabolism) in Halorhodospira halophila (strain DSM 244 / SL1) (Ectothiorhodospira halophila (strain DSM 244 / SL1)).
